GPCRs, class B secretin-like
Organism: Homo sapiens. WikiPathways WP334.
Classified as: G protein mediated signaling pathway

This pathway was created using the GPCRDB (Horn et al., 1998), (originally at the CMBI). The groupings are based on the GPCR phylogenetic tree available from the GPCRDB and the training sets used by Karchin et al. (Bioinformatics, 2002, pg. 147-159). The labels indicate children and grandchildren of the various classes of GPCRs as described by these references.

Steps of the pathway (the order is not curated; it follows the arrows of the diagram):
1. Calcitonin -> (CALCR, CALCRL)
2. Growth hormone-releasing hormone -> GHRHR
3. Diuretic hormone EMR1 -> (CD97 (ADGRE5), EMR1 (ADGRE1), EMR2 (ADGRE2))
4. Parathyroid hormone -> (PTHR2 (PTH2R), PTHR1 (PTH1R))
5. Corticotropin releasing factor -> (CRHR1, CRHR2)
6. Latrophilin -> (ELTD1 (ADGRL4), LPHN3 (ADGRL3), LPHN1 (ADGRL1), LPHN2 (ADGRL2))
7. PACAP -> ADCYAP1R1
8. Gastric inhibitory peptide -> GIPR
9. Secretin -> SCTR
10. Glucagon -> (GCGR, GLP1R, GLP2R)
11. Vasoactive intestinal polypeptide -> (VIPR1, VIPR2)

Also drawn, without a connecting line: GPR64 (ADGRG2)

Gene products (23): ADGRL4, PTH2R, PTH1R, ADGRE5, GCGR, ADGRG2, GIPR, ADGRE1, CALCR, GHRHR, ADGRL3, CRHR1, SCTR, CRHR2, VIPR1, ADGRL1, ADGRL2, GLP1R, GLP2R, ADGRE2, ADCYAP1R1, VIPR2, CALCRL

Diagram labels: Class B orphan/other
References:
- Horn F et al. (1998) GPCRDB: an information system for G protein-coupled receptors. Nucleic Acids Res. PMID 9399852
- Karchin R et al. (2002) Classifying G-protein coupled receptors with support vector machines. Bioinformatics. PMID 11836223